# ESM1
Organism: Homo sapiens
Identifier: Q9NQ30
Protein name: Endothelial cell-specific molecule 1

Regulation collected from pathway and interaction resources:
HHEX (Hematopoietically-expressed homeobox protein HHEX) acts on ESM1 [SPIKE; PMID 16764824]
Signalling regulators without a cited paper, each activates ESM1: HERPUD1 [Wang]
Binding partners, no direction known: ITGB2 [HPRD, SPIKE; PMID 11544294, 16189514]

Intercellular roles and location: ecm, extracellular, secreted